Pathway: 1,4-dihydroxy-2-naphthoate biosynthesis
Organism: Staphylococcus aureus (strain Mu3 / ATCC 700698)

Class: Quinol/quinone metabolism

Sub-pathway: 1,4-dihydroxy-2-naphthoate from chorismate
Step 2 of 7: 2-succinyl-5-enolpyruvyl-6-hydroxy-3-cyclohexene-1-carboxylate synthase, gene menD (SAHV_1036), UniProt A7X0S7, EC 2.2.1.9
  isochorismate + 2-oxoglutarate + H(+) = 5-enolpyruvoyl-6-hydroxy-2-succinyl-cyclohex-3-ene-1-carboxylate + CO2 [RHEA:25593]
  Cofactors: Mg(2+), Mn(2+), thiamine diphosphate
  Function: Catalyzes the thiamine diphosphate-dependent decarboxylation of 2-oxoglutarate and the subsequent addition of the resulting succinic semialdehyde-thiamine pyrophosphate anion to isochorismate to yield 2-succinyl-5-enolpyruvyl-6-hydroxy-3-cyclohexene-1-carboxylate (SEPHCHC).
  Evidence for the pathway: by sequence model
Step 5 of 7: 2-succinylbenzoate--CoA ligase, gene menE (SAHV_1782), UniProt A7X3P0, EC 6.2.1.26
  2-succinylbenzoate + ATP + CoA = 2-succinylbenzoyl-CoA + AMP + diphosphate [RHEA:17009]
  Function: Converts 2-succinylbenzoate (OSB) to 2-succinylbenzoyl-CoA (OSB-CoA).
  Evidence for the pathway: by sequence model
